Pathway: biotin biosynthesis
Organism: Bacteroides fragilis (strain YCH46)

Class: Cofactor biosynthesis

Member: Malonyl-[acyl-carrier protein] O-methyltransferase, gene bioC (BF1601), UniProt Q64VX6, EC 2.1.1.197
  malonyl-[ACP] + S-adenosyl-L-methionine = malonyl-[ACP] methyl ester + S-adenosyl-L-homocysteine [RHEA:17105]

Sub-pathway: 7,8-diaminononanoate from 8-amino-7-oxononanoate (SAM route)
Step 1 of 1: Biotin biosynthesis bifunctional protein BioAB, gene bioB (BF1603), UniProt Q64VX4, EC 2.8.1.6, 2.6.1.62
  (4R,5S)-dethiobiotin + (sulfur carrier)-SH + 2 reduced [2Fe-2S]-[ferredoxin] + 2 S-adenosyl-L-methionine = (sulfur carrier)-H + biotin + 2 5'-deoxyadenosine + 2 L-methionine + 2 oxidized [2Fe-2S]-[ferredoxin] [RHEA:22060]
  (8S)-8-amino-7-oxononanoate + S-adenosyl-L-methionine = S-adenosyl-4-methylsulfanyl-2-oxobutanoate + (7R,8S)-7,8-diammoniononanoate [RHEA:16861]
  Cofactors: [4Fe-4S] cluster, [2Fe-2S] cluster, pyridoxal 5'-phosphate
  Function: Catalyzes two activities which are involved in the biotine biosynthesis: the conversion of dethiobiotin (DTB) to biotin by the insertion of a sulfur atom into dethiobiotin via a radical-based mechanism, and the transfer of the alpha-amino group from S-adenosyl-L-methionine (SAM) to 7-keto-8-aminopelargonic acid (KAPA) to form 7,8-diaminopelargonic acid (DAPA).

Sub-pathway: biotin from 7,8-diaminononanoate
Step 2 of 2: Biotin biosynthesis bifunctional protein BioAB, gene bioB (BF1603), UniProt Q64VX4, EC 2.8.1.6, 2.6.1.62
  (4R,5S)-dethiobiotin + (sulfur carrier)-SH + 2 reduced [2Fe-2S]-[ferredoxin] + 2 S-adenosyl-L-methionine = (sulfur carrier)-H + biotin + 2 5'-deoxyadenosine + 2 L-methionine + 2 oxidized [2Fe-2S]-[ferredoxin] [RHEA:22060]
  (8S)-8-amino-7-oxononanoate + S-adenosyl-L-methionine = S-adenosyl-4-methylsulfanyl-2-oxobutanoate + (7R,8S)-7,8-diammoniononanoate [RHEA:16861]
  Cofactors: [4Fe-4S] cluster, [2Fe-2S] cluster, pyridoxal 5'-phosphate
  Function: Catalyzes two activities which are involved in the biotine biosynthesis: the conversion of dethiobiotin (DTB) to biotin by the insertion of a sulfur atom into dethiobiotin via a radical-based mechanism, and the transfer of the alpha-amino group from S-adenosyl-L-methionine (SAM) to 7-keto-8-aminopelargonic acid (KAPA) to form 7,8-diaminopelargonic acid (DAPA).
